# Ugt1a1, UDP glucuronosyltransferase 1 family, polypeptide A1 (Rattus norvegicus)

Lipid-related gene in the LIPID MAPS Proteome Database (LMP012443). Gene ID 24861. UniProt Q64550.

Synonyms: Ugt1; Udpgt; UDPGT 1-1;
Alternate names: UDP-glucuronosyltransferase 1-1; B1; UGT1*1; UGT1.1; UGT1-01; UDP-glucuronosyltransferase 1A1; UDP-glucuronosyltransferase 1 family member 1; UDP glycosyltransferase 1 family, polypeptide A1;
Map Location: 9q35-q36
EC Number: 2.4.1.17
Summary: catalyzes the glucuronidation of bilirubin; plays a role in bilirubin conjugation and excretion [RGD, Feb 2006]
Catalytic Activity: UDP-glucuronate + acceptor = UDP + acceptor beta-D-glucuronoside.
Function: UDPGT is of major importance in the conjugation and subsequent elimination of potentially toxic xenobiotics and endogenous compounds. Glucuronates opioids and bilirubin.
Induction: Overexpressed of two- to threefold upon clofibrate and dexamethasone administration
Similarity: Belongs to the UDP-glycosyltransferase family
Subcellular Location: Microsome. Endoplasmic reticulum membrane {ECO:0000305}; Single-pass membrane protein .
Subunit: Part of a large chaperone multiprotein complex comprising DNAJB11, HSP90B1, HSPA5, HYOU, PDIA2, PDIA4, PDIA6, PPIB, SDF2L1, UGT1A1 and very small amounts of ERP29, but not, or at very low levels, CALR nor CANX.
KEGG pathways: Ascorbate and aldarate metabolism; Ascorbate biosynthesis, animals, glucose-1P => ascorbate; Chemical carcinogenesis; Drug metabolism - cytochrome P450; Drug metabolism - other enzymes; Glucuronate pathway (uronate pathway); Metabolic pathways; Metabolism of xenobiotics by cytochrome P450; Pentose and glucuronate interconversions; Porphyrin and chlorophyll metabolism; Retinol metabolism; Starch and sucrose metabolism; Steroid hormone biosynthesis
Reactome pathways: Biological oxidations; Glucuronidation; Heme degradation; Metabolism; Metabolism of porphyrins; Phase II conjugation
GO function: enzyme binding (IDA); enzyme inhibitor activity (IEA); glucuronosyltransferase activity (IDA); retinoic acid binding (IEA); steroid binding (IEA)
GO process: acute-phase response (IEP); bilirubin conjugation (TAS); biphenyl catabolic process (IDA); cellular response to ethanol (IEP); cellular response to glucocorticoid stimulus (IEP); cellular response to hormone stimulus (IEP); flavone metabolic process (IEA); flavonoid glucuronidation (IEA); liver development (IEP); negative regulation of cellular glucuronidation (IEA); organ regeneration (IEP); response to drug (IEP); response to ethanol (IEP); response to glucocorticoid (IEP); response to lipopolysaccharide (IEP); response to nutrient (IEP); response to organic cyclic compound (IEP); response to organic substance (IMP); response to starvation (IEP); response to steroid hormone (IEP); xenobiotic glucuronidation (IEA)
GO component: cytochrome complex (IDA); endoplasmic reticulum (IDA); integral component of plasma membrane (IEA); intracellular membrane-bounded organelle (IDA)
Domains: UDP-glucuronosyl/UDP-glucosyltransferase